Reactions and enzymes of one metabolic pathway
1. glutarate + 2-oxoglutarate + O2 = (S)-2-hydroxyglutarate + succinate + CO2
   enzyme: glutarate dioxygenase (EC 1.14.11.64) [Escherichia coli K-12 glaH]
   note: natural substrates
   ids: MetaCyc RXN0-7316; BRENDA BR52788
2. L-2-hydroxyglutarate + O2 = 2-oxoglutarate + H2O2
   enzyme: (S)-2-hydroxy-acid oxidase (EC 1.1.3.15) [Homo sapiens HAO1, HAO2; Mus musculus Hao1, Hao2; Arabidopsis thaliana GLO1, GLO2, GLO5, GLO4, GLO3];  (EC 1.1.3.M4); (S)-2-hydroxyglutarate dehydrogenase (EC 1.1.5.13) [Escherichia coli K-12 lhgD]
   note: natural substrates
   ids: MetaCyc RXN0-5364; SABIO-RK 15062; BRENDA BS448728
Gene names in square brackets are Swiss-Prot proteins with that EC number.

Pathway: glutarate degradation (MetaCyc pathway; reactions matched in BKMS-react)